MetaCyc pathway: L-threonine degradation V

2 reactions in ModelSEED biochemistry, ordered through shared intermediates.

1. rxn00737 | L-threonine ammonia-lyase (2-oxobutanoate-forming) | L-Threonine => NH3 + 2-Oxobutyrate | EC 4.3.1.19; dG'0 -5.7 +/- 1.0 kcal/mol (Group contribution)
2. rxn12777 | 2-Oxobutanoate dehydrogenase | NAD + CoA + 2-Oxobutyrate <=> NADH + CO2 + Propionyl-CoA | EC 1.2.1.M8

Classes: L-threonine Degradation; Proteinogenic Amino Acid Degradation; Amino Acid Degradation; Degradation/Utilization/Assimilation